Pathway: dimethylallyl diphosphate biosynthesis
Organism: Ralstonia nicotianae (strain ATCC BAA-1114 / GMI1000) (Ralstonia solanacearum)

Class: Isoprenoid biosynthesis

Sub-pathway: dimethylallyl diphosphate from (2E)-4-hydroxy-3-methylbutenyl diphosphate
Step 1 of 1: 4-hydroxy-3-methylbut-2-enyl diphosphate reductase, gene ispH (RSc2442), UniProt P58677, EC 1.17.7.4
  isopentenyl diphosphate + 2 oxidized [2Fe-2S]-[ferredoxin] + H2O = (2E)-4-hydroxy-3-methylbut-2-enyl diphosphate + 2 reduced [2Fe-2S]-[ferredoxin] + 2 H(+) [RHEA:24488]
  dimethylallyl diphosphate + 2 oxidized [2Fe-2S]-[ferredoxin] + H2O = (2E)-4-hydroxy-3-methylbut-2-enyl diphosphate + 2 reduced [2Fe-2S]-[ferredoxin] + 2 H(+) [RHEA:24825]
  Cofactors: [4Fe-4S] cluster
  Function: Catalyzes the conversion of 1-hydroxy-2-methyl-2-(E)-butenyl 4-diphosphate (HMBPP) into a mixture of isopentenyl diphosphate (IPP) and dimethylallyl diphosphate (DMAPP). Acts in the terminal step of the DOXP/MEP pathway for isoprenoid precursor biosynthesis.
  Evidence for the pathway: by sequence model
